NarP regulon
Vibrio cholerae O1 biovar eltor str. N16961, RegPrecise 3

Biological process: Nitrate and nitrite respiration
Effector: Nitrite; Nitrate
Regulator family: LuxR
Regulog: NarP - Vibrionales
Regulator type: Transcription factor
Regulation mode: activator (repressor)
Size: 26 genes in 8 operons
Method: comparative genomics reconstruction; positions are relative to the first gene's start codon

Regulated operons:
Operon moaA-moaB-moaC-moaD-moaE
  Site: TACCCATTTAGGGCTA at -232 (score 4.8)
  moaA (VC1024): Molybdenum cofactor biosynthesis protein MoaA
  moaB (VC1025): Molybdenum cofactor biosynthesis protein MoaB
  moaC (VC1026): Molybdenum cofactor biosynthesis protein MoaC
  moaD (VC1027): Molybdenum cofactor biosynthesis protein MoaD
  moaE (VC1028): Molybdenum cofactor biosynthesis protein MoaE
Operon narQ
  Sites: TACCTCTTAGGAGGTA at -95 (score 5.1); TAGCCCTAAAGAGGTG at -21 (score 4.4)
  narQ (VCA0675): Nitrate/nitrite sensor protein NarQ (EC 2.7.3.-)
Operon adhE
  Site: TACCACTTGTTAGGTA at -192 (score 4.1)
  adhE (VC2033): Alcohol dehydrogenase (EC 1.1.1.1); Acetaldehyde dehydrogenase (EC 1.2.1.10)
Operon frdA-frdB-frdC-frdD
  Site: TACCACTTAATGGGTG at -133 (score 4.7)
  frdA (VC2656): Fumarate reductase subunit A (EC 1.3.5.4)
  frdB (VC2657): Succinate dehydrogenase iron-sulfur protein (EC 1.3.99.1)
  frdC (VC2658): Fumarate reductase subunit C (EC 1.3.5.4)
  frdD (VC2659): Fumarate reductase subunit D (EC 1.3.5.4)
Operon fnr
  Site: CTACCCTTTAGGGTTA at -61 (score 3.9)
  fnr (VC1434): Fumarate and nitrate reduction regulatory protein, Crp family
Operon napF-napD-napA-napB-napC
  Sites: CACCTCTTTAGGGCTA at -152 (score 4.5); TACCTCCTAAGAGGTA at -78 (score 5.1)
  napF (VCA0676): Periplasmic nitrate reductase, ferredoxin-type protein NapF
  napD (VCA0677): Periplasmic nitrate reductase component NapD
  napA (VCA0678): Periplasmic nitrate reductase precursor (EC 1.7.99.4)
  napB (VCA0679): Nitrate reductase cytochrome c550-type subunit
  napC (VCA0680): Cytochrome c-type protein NapC
Operon torY-torZ
  Site: TACCCCAAAAGGGGTA at -46 (score 5.2)
  torY (VC1951): Biotin sulfoxide reductase, cytochrome c-type
  torZ (VC1950): Biotin sulfoxide reductase
Operon ccmA-ccmB-ccmC-ccmD-ccmE-ccmF-ccmG
  Site: TAACTACAAAGGGTTA at -144 (score 4.4)
  ccmA (VC2057): ABC transporter involved in cytochrome c biogenesis, ATPase component CcmA
  ccmB (VC2056): ABC transporter involved in cytochrome c biogenesis, CcmB subunit
  ccmC (VC2055): Cytochrome c-type biogenesis protein CcmC, putative heme lyase for CcmE
  ccmD (VC2054): Cytochrome c-type biogenesis protein CcmD, interacts with CcmCE
  ccmE (VC2053): Cytochrome c-type biogenesis protein CcmE, heme chaperone
  ccmF (VC2052): Cytochrome c heme lyase, subunit CcmF
  ccmG (VC2051): Cytochrome c-type biogenesis protein CcmG/DsbE, thiol:disulfide oxidoreductase
